Relations of Homo sapiens N-acetyl-D-galactosamine in HumanCyc, through Pathway Commons
Pathway Commons derived these pairs by rule from the database's reactions. Any PMIDs belong to those reactions, and may not test the pair.

N-acetyl-D-galactosamine is used to produce N-acetyl-D-galactosamine 6-phosphate(2-); N-acetyl-alpha-D-galactosamine 1-phosphate(2-).